# alpha-Tubulin
KEGG compound C01392
Also called: C-terminal-tyrosinated alpha-Tubulin

Reactions
- ATP + Detyrosinated alpha-tubulin + L-Tyrosine <=> alpha-Tubulin + ADP + Orthophosphate (R04730, EC 6.3.2.25)
